MGMT and other DNA repair mechanisms deal with DNA damage produced by the alkylating agent TMZ in cancer cells
O6-methylguanine DNA methyltransferase as a promising target for the treatment of temozolomide-resistant gliomas. C-H Fan, et al. Cell Death Dis. 2013 Oct;4(10):e876. PMC4648381, F2

MGMT and other DNA repair mechanisms deal with DNA damage produced by the alkylating agent TMZ in cancer cells. TMZ cause potentially cytotoxic DNA lesions such as O6-meG (red circle), N7-meG (red ellipse) and N3-meA (red ellipse). (a) MGMT removes the O6-alkylguanine DNA adduct, O6-meG, through covalent transfer of the alkyl group to the conserved active-site cysteine and restores guanine to normal. After receiving a methyl-group from O6-meG, MGMT is inactivated and subjected to ubiquitin-mediated degradation. (b) If an O6-meG DNA adduct escapes MGMT repair, it would form a base pair with thymine during DNA replication. The mismatched base pair of the persistent O6-meG with thymine is recognized by the MMR pathway, resulting in futile cycles of repair leading to DSBs and triggering apoptosis. (c) N7-meG and N3-meA DNA adducts are efficiently repaired by the BER pathway and normally contribute little to TMZ cytotoxicity in cancer cells. Methoxyamine binds to apurinic/apyrimidinic (AP) DNA damage sites produced by methylpurine glycosylase (MPG, blue circle), the first step in BER processing. Methoxyamine-bound AP sites are refractory to AP endonuclease cleavage, resulting in the blockage of the BER pathway, leading to strand breaks, disrupted replication, and increased cytotoxicity of TMZ. Chemistry of the lesion and the repair intermediates throughout the repair process are highlighted as the three major steps for BER: lesion recognition/strand scission, gap tailoring, and DNA synthesis/ligation

Automatic matches of the figure's words to Homo sapiens gene names (unchecked): MGMT, MPG, ELL, PARG, PARP2
